Curated chemical-gene interactions, Comparative Toxicogenomics Database
Organism: Homo sapiens

The compound results in increased expression of protein:
- CDKN1A, FAS, FASLG (PMID 24604009)
- BAX (PMID 31128007)
- SOCS3 (PMID 26707189)

The compound results in increased cleavage of protein:
- CASP3, PARP1 (PMID 30503550)
- CASP7, CASP8 (PMID 33066004)
- CASP9 (PMID 31128007)

The compound results in decreased expression of protein:
- BCL2, BIRC5, XIAP (PMID 30503550)
- SOD2 (PMID 33066004)

The compound results in increased phosphorylation of protein:
- AKT1 (PMID 33066004)

The compound results in increased activity of protein:
- CASP8 (PMID 24604009)

The compound results in decreased expression of:
- MIR30C1 (PMID 26707189)

The compound results in decreased phosphorylation of protein:
- STAT3 (PMID 26707189)

The compound results in decreased expression of mRNA:
- XIAP (PMID 26707189)

Interactions in context:
- MitoTEMPO inhibits the reaction [the compound results in increased cleavage of CASP3 protein] (PMID 33066004)
- MitoTEMPO inhibits the reaction [the compound results in increased cleavage of CASP7 protein] (PMID 33066004)
- MitoTEMPO inhibits the reaction [the compound results in increased cleavage of CASP8 protein] (PMID 33066004)
- MitoTEMPO inhibits the reaction [the compound results in increased cleavage of CASP9 protein] (PMID 33066004)
- the compound inhibits the reaction [Oxygen deficiency results in increased expression of EPAS1 protein] (PMID 32173479)
- the compound inhibits the reaction [Oxygen deficiency results in increased expression of HIF1A protein] (PMID 32173479)
- the compound results in decreased expression of and results in decreased phosphorylation of JAK1 protein (PMID 31128007)
- the compound affects the expression of and affects the phosphorylation of and affects the activity of JAK2 protein (PMID 33066004)
- the compound results in decreased expression of and results in decreased phosphorylation of JAK2 protein (PMID 31128007)
- the compound inhibits the reaction [VEGFA protein results in increased phosphorylation of KDR protein] (PMID 32173479)
- the compound affects the expression of and affects the phosphorylation of and affects the activity of MAPK1 protein (PMID 33066004)
- the compound affects the expression of and affects the phosphorylation of and affects the activity of MAPK3 protein (PMID 33066004)
- MitoTEMPO inhibits the reaction [the compound results in increased cleavage of PARP1 protein] (PMID 33066004)
- the compound results in decreased expression of and results in decreased phosphorylation of STAT1 protein (PMID 31128007)
- the compound inhibits the reaction [Oxygen deficiency results in increased expression of and results in increased secretion of VEGFA protein] (PMID 32173479)
- the compound inhibits the reaction [Oxygen deficiency results in increased expression of VEGFA mRNA] (PMID 32173479)

Effects on cell and tissue processes:
- the compound inhibits the reaction [VEGFA protein results in increased endothelial tube formation], in Brain, Microvessels, Endothelial Cells, Cells, Cultured (PMID 32173479)
- the compound results in decreased mitotic G1 phase, in Ovary, Cell Line, Tumor (PMID 33066004)
- the compound results in increased negative regulation of cell population proliferation, in A549 Cells (PMID 31128007)
- the compound results in increased negative regulation of cell population proliferation, in Lung, A549 Cells (PMID 24604009)
- the compound results in increased negative regulation of G0 to G1 transition, in Ovary, Cell Line, Tumor (PMID 33066004)
- the compound results in increased negative regulation of G2/M transition of mitotic cell cycle, in A549 Cells (PMID 31128007)
- the compound results in increased negative regulation of mitotic cell cycle, in Lung, A549 Cells (PMID 24604009)
- [the compound results in increased negative regulation of reactive oxygen species biosynthetic process] which results in decreased abundance of Reactive Oxygen Species, in Ovary, Cell Line, Tumor (PMID 33066004)
- the compound results in increased positive regulation of apoptotic process, in Ovary, Cell Line, Tumor (PMID 33066004)
- the compound results in increased positive regulation of apoptotic process, in A549 Cells (PMID 31128007)
- the compound results in increased positive regulation of apoptotic process, in Cell Line, Tumor (PMID 30503550)
- the compound results in increased positive regulation of apoptotic process, in Breast, MDA-MB-231 Cells (PMID 26707189)
- the compound results in increased positive regulation of apoptotic process, in Lung, A549 Cells (PMID 24604009)
- MitoTEMPO inhibits the reaction [the compound results in increased positive regulation of apoptotic process], in Ovary, Cell Line, Tumor (PMID 33066004)
- the compound inhibits the reaction [VEGFA protein results in increased positive regulation of blood vessel endothelial cell migration], in Brain, Microvessels, Endothelial Cells, Cells, Cultured (PMID 32173479)
- the compound inhibits the reaction [VEGFA protein results in increased positive regulation of cell population proliferation], in Brain, Microvessels, Endothelial Cells, Cells, Cultured (PMID 32173479)
- the compound results in increased positive regulation of cysteine-type endopeptidase activity involved in apoptotic process, in Ovary, Cell Line, Tumor (PMID 33066004)
- the compound results in increased positive regulation of cysteine-type endopeptidase activity involved in apoptotic process, in Cell Line, Tumor (PMID 30503550)
- the compound results in increased positive regulation of cysteine-type endopeptidase activity involved in apoptotic process, in Lung, A549 Cells (PMID 24604009)
- MitoTEMPO inhibits the reaction [the compound results in increased positive regulation of cysteine-type endopeptidase activity involved in apoptotic process], in Ovary, Cell Line, Tumor (PMID 33066004)
- the compound inhibits the reaction [VEGFA protein results in increased positive regulation of sprouting angiogenesis], in Brain, Microvessels, Endothelial Cells, Cells, Cultured (PMID 32173479)
- [the compound results in increased positive regulation of superoxide anion generation] which results in increased abundance of Superoxides, in Ovary, Cell Line, Tumor, Mitochondria (PMID 33066004)
- the compound affects regulation of mitochondrial membrane potential, in Ovary, Cell Line, Tumor, Mitochondria, Mitochondrial Membranes (PMID 33066004)

Compound: linderalactone (MeSH C477965)
